Network: HCV Core to p21-cell cycle G1/S
KEGG network element N00521, Homo sapiens
Type: Pathogen

Definition
Core -| TP53

Steps
1. Core inhibits TP53.

Perturbants
* K22271 (Core)  Core; HCV core protein

Genes
* TP53; tumor protein p53 (GeneID 7157)

Network maps
* Hepatocellular carcinoma (nt06263)
* Hepatitis C virus (HCV) (nt06163)

Pathways
* Hepatitis C (hsa05160)

Diseases
* Hepatocellular carcinoma (H00048)

References
* Hassan M et al. Activation of RB/E2F signaling pathway is required for the modulation of hepatitis C virus core protein-induced cell growth in liver and non-liver cells. Cell Signal 16:1375-85 (2004) doi:10.1016/j.cellsig.2004.04.005
* Ray RB et al. Transcriptional repression of p53 promoter by hepatitis C virus core protein. J Biol Chem 272:10983-6 (1997) PMID:9110985
